Caption: The genes identified as fatty acid synthesis genes and the corresponding chloroplast and endoplasmic reticulum pathway schematic (from []).
Paper: Genome Sequence and Transcriptome Analyses of Chrysochromulina tobin: Metabolic Tools for Enhanced Algal Fitness in the Prominent Order Prymnesiales (Haptophyceae). Blake T. Hovde, et al. PLoS Genet. 2015 Sep;11(9):e1005469. PMC4580454, F6
Pathway figure: Genome Sequence and Transcriptome Analyses of Chrysochromulina tobin: Metabolic Tools for Enhanced Algal Fitness in the Prominent Order Prymnesiales (Haptophyceae)
